Chrng
Organism: Mus musculus
Protein name: Acetylcholine receptor subunit gamma

Ligands in cell-cell communication lists:
1. Acetylcholine: listed by MEBOCOST; metabolite receptor
2. Ach (made or released through Chat+Slc18a3): listed by NeuronChatDB; Neurotransmitter
3. Slurp1 (Secreted Ly-6/uPAR-related protein 1): listed by CellChatDB v2; SLURP signalling; secreted signaling; KEGG: mmu04080
4. Slurp2 (Secreted Ly-6/uPAR domain-containing protein 2): listed by CellChatDB v2; SLURP signalling; secreted signaling; KEGG: mmu04080